HpxS regulon
Klebsiella pneumoniae subsp. pneumoniae MGH 78578, RegPrecise 3

Biological process: Allantoin utilization
Regulator family: GntR/Others
Regulator locus tag: KPN_01789
Regulog: HpxS - Enterobacteriales
Regulator type: Transcription factor
Size: 3 genes in 1 operons
Method: comparative genomics reconstruction; positions are relative to the first gene's start codon

Regulated operons:
Operon hpxS-hyuE-hpxB
  Sites: TCTTGTATACAAAA at -67 (score 5.3); TTATGTATACGATC at -45 (score 4.5)
  hpxS (KPN_01789): Transcriptional regulator for allantoin utilization, GntR family
  hyuE (KPN_01788): Hydantoin racemase (EC 5.1.99.-)
  hpxB (KPN_01787): Allantoinase, urate catabolism protein
